Pathway figure: Multiple strategies for inhibiting Hh signal transduction pathway
Paper: Hedgehog signaling mechanism and role in cancer. Jin Jiang. Semin Cancer Biol. ;85:107-122. PMC8492792, F4
Text mining of the figure suggests these Homo sapiens genes: HHAT, SUFU, SMO, BRD4
Text mining of the figure suggests these Mus musculus genes: Hhat, Sufu, Smo, Brd4

Caption: Hh signal transduction can be blocked at multiple steps including Hh inhibitors that either inhibit the activity of Hh acyltransferase (Hhat) or directly bind and inhibit Hh, Smo inhibitors, Gli inhibitors as well as pathway modulators that inhibit Gli by regulating its kinases or binding partners. See text for details.
